Text mining of the figure suggests these Homo sapiens genes: XBP1, ATF4, EIF2A, ATF6

Caption: Schematic representation of the unfolded protein response (UPR) pathway.
Paper: The Critical Roles of Proteostasis and Endoplasmic Reticulum Stress in Atrial Fibrillation. Padmini Sirish, et al. Front Physiol. 2021;12:793171. PMC8764384, F1
Pathway figure: Critical Roles of Proteostasis and Endoplasmic Reticulum Stress in Atrial Fibrillation
